Organism: Mus musculus

Receptors in cell-cell communication lists:
- Itgal+Itgb2: listed by Baccin 2020; membrane ligand; curators' verdict: correct; PMID 25720421
- Itgam+Itgb2: listed by Baccin 2020; membrane ligand; curators' verdict: correct; PMID 16988024

Ligand: Icam1|Icam2|Icam4